Possible Homo sapiens genes, matched automatically to the figure's text: CHAC1, PIM3, ALDH1A3, ID4, FMO3, DKK3, CAB39L, LSS, PCDH18, ACSBG2, DAAM2, TAM, IL11, INAFM2, RBM12, PAPSS2, GRAP, GGT1, LUM, POSTN, CEBPB, DTX2, HDAC9, APCDD1, APC2, PSRC1, FOXC2, CALN1, FDPS, HLF, RASA4, NFATC2, OSBPL7, DIO2, ID1, JDP2, HTRA1, MAFK, MSMO1, ADPRM, RSPO1, ADAMTS5, ACVR2A, CPED1, GFAP, ATN1, MAK, SKI
Possible Mus musculus genes, matched automatically to the figure's text: Chac1, Pim3, Aldh1a3, Id4, Fmo3, Dkk3, Cab39l, Lss, Pcdh18, Acsbg2, Daam2, Il11, Inafm2, Rbm12, Papss2, Grap, Ggt1, Lum, Postn, tor, Cebpb, Dtx2, Hdac9, Apcdd1, Apc2, Psrc1, Foxc2, Caln1, Fdps, thf, Hlf, Rasa4, Nfatc2, Osbpl7, Dio2, Id1, Jdp2, Htra1, Mafk, Pat, Msmo1, Adprm, Rspo1, Adamts5, Acvr2a, Cped1, pad, te, wd, Gfap, Atn1, Mak, Ski

Caption: Differentially regulated genes by IRF7 overexpression upon H6N2 infection. (A) Top 50 interaction effect DEGs by significance. Functional analysis of interaction effect DEGs was performed for enriched GO (B), and pathway (C). Each interaction effect DEGs are indicated in (D) JAK-STAT signaling pathway and (E) TGF-beta signaling pathway.
Paper: Overexpression of Chicken IRF7 Increased Viral Replication and Programmed Cell Death to the Avian Influenza Virus Infection Through TGF-Beta/FoxO Signaling Axis in DF-1. Tae Hyun Kim, et al. Front Genet. 2018;9:415. PMC6190866, F6
Pathway figure: Differentially regulated genes by IRF7 overexpression upon H6N2 infection
